MNXR155138: Transport of 8-Dehydrocholesterol, Diffusion

Reaction: 8-Dehydrocholesterol [side 1] = 8-Dehydrocholesterol [side 2]
Mass and charge balanced. Transport between compartments.
Compounds:
- 8-Dehydrocholesterol (MNXM39317; chebi:89982), C27H44O, charge 0, SMILES CC(C)CCC[C@@H](C)[C@H]1CC[C@H]2C3=C(CC[C@]12C)[C@@]1(C)CC[C@H](O)CC1=CC3

The same reaction in each source database:
- BiGG CE1297td (Transport of 8-Dehydrocholesterol, Diffusion): 8-dehydrocholesterol; 3beta-Cholesta-5,8-dien-3-ol [extracellular] = 8-dehydrocholesterol; 3beta-Cholesta-5,8-dien-3-ol [cytosol]
- VMH CE1297td: 8-dehydrocholesterol [cytosol] => 8-dehydrocholesterol [extracellular]
